integrin, beta 5 subunit
Class: catalytic receptor
Family: Integrins
Genes: human ITGB5; mouse Itgb5; rat Itgb5

Ligands:
compound 7 [PMID: 31381331] (inhibitor, inhibition; pKi 7.3; human; PMID 31381331)